Relations of Homo sapiens ZNF285 in Comparative Toxicogenomics Database, through Pathway Commons

ZNF285 is affected by N(alpha)-methyl-L-tryptophan [PMID 31054353]; aflatoxin B1 [PMID 28458013]; aristolochic acid A [PMID 33212167]; atrazine [PMID 22378314]; benzo[a]pyrene [PMID 27901495]; butanal [PMID 26079696]; cyclosporin A [PMID 20106945]; fonofos [PMID 22847954]; lithium chloride [PMID 23527032]; nickel atom [PMID 25583101]; parathion [PMID 22847954]; quercetin [PMID 21632981]; sodium arsenite [PMID 34032870]; tebuconazole [PMID 30458266]; temozolomide [PMID 31758290]; terbufos [PMID 22847954]; urethane [PMID 28818685].